Marco: innate immunity interactions
Curated in InnateDB. Organism: Mus musculus.

- Marco interacts with Nfe2l2 (transcriptional regulation; Marco dna). chromatin immunoprecipitation assay, macrophage, PMID 21490276
- Marco interacts with Polr2a (transcriptional regulation; Marco dna). chromatin immunoprecipitation assay, macrophage, PMID 21490276